aniline degradation

Source: MetaCyc pathway diagram

Processes:
1. N5-phenyl-L-glutamine + H2O => H+ + aniline + glu
   catalysed by: N-glutamylanilide hydrolase
2. ATP + glu + aniline => phosphate + ADP + N5-phenyl-L-glutamine
   catalysed by: N-glutaminylanilide synthase
3. O2 + NADH + N5-phenyl-L-glutamine + H+ => NAD+ + γ-glutamylanilide diol
   catalysed by: γ-glutamylanilide dioxygenase complex (N-glutamylanilide dioxygenase ferredoxin reductase component, N-glutamylanilide dioxygenase large subunit, N-glutamylanilide dioxygenase small subunit)
4. H2O + γ-glutamylanilide diol => 1-aminocyclohexa-3,5-diene-1,2-diol + glu
   catalysed by: N-glutamylanilide hydrolase
5. 1-aminocyclohexa-3,5-diene-1,2-diol => catechol + ammonium

Identifier: PWY-6533
